Relations of Homo sapiens NOTCH1 in Comparative Toxicogenomics Database, through Pathway Commons
Pathway Commons computed the links between genes from records about chemicals. Many just mean that two genes share a chemical or a treatment in the cited papers.

NOTCH1 changes the state of AKT1 [PMID 25118938]; CASP1 [PMID 33159583]; CASP3 [PMID 31597699]; EGFR [PMID 25118938]; IL1B [PMID 33159583]; MMP2 [PMID 23430952]; PARP1 [PMID 30940724]; RB1 [PMID 19318552]; RPS6KB1 [PMID 25118938]; STAT3; VEGFA [PMID 23430952].
NOTCH1 controls expression of ACTA2 [PMID 18239137, 31348943]; CASP9 [PMID 34048126]; CCNE1 [PMID 34048126]; CDH1 [PMID 25118938, 31348943]; CDH2 [PMID 34048126]; CDH5 [PMID 33159583]; CDKN1A [PMID 11432830, 33159583]; CDKN2A [PMID 33159583]; CLDN5 [PMID 33159583]; FN1 [PMID 34048126]; GLB1 [PMID 33159583]; HES1 [PMID 7566092, 9570950, 9694793, 10205173, 10747963, 10913198 and 13 more]; MYC [PMID 1630819, 3045126, 3677090, 9671459, 9727977, 12150994 and 22 more]; NKX2-1 [PMID 23594881]; NLRP3 [PMID 33159583]; OCLN [PMID 33159583]; PAX8 [PMID 23594881]; SLC5A5 [PMID 23594881]; SNAI1 [PMID 25118938]; TJP1 [PMID 33159583]; TXN [PMID 30394310]; VIM [PMID 34048126]; ZEB1 [PMID 34048126]; ZEB2 [PMID 31348943].
NOTCH1 has its expression controlled by FBP1 [PMID 28624442]; ITCH [PMID 35385713]; JAG1 [PMID 35385713]; KLF4 [PMID 29611404]; MIR107 [PMID 31778666]; MIR212 [PMID 29611404]; PDCD10 [PMID 31778666]; TGFB1 [PMID 30165855].
NOTCH1 has its state changed by ABCB1 [PMID 15112361, 21498710, 25108166]; ABCC2 [PMID 29681089, 33159583]; ADIPOQ [PMID 19081562, 19838210]; AGTR1 [PMID 26599707, 33159583]; AKR1C3 [PMID 19010312, 19838210, 20036328, 21910479, 25108166]; AKR7A2 [PMID 21910479, 25108166]; ALB [PMID 11961005, 17618427, 25108166, 32234357]; ALOX5 [PMID 10698703, 25108166]; AOC3 [PMID 16081681, 25108166]; APP [PMID 12192006, 24276282, 25108166, 33159583, 33971107]; AQP7 [PMID 11972053, 32406909]; AQP9 [PMID 11972053, 19341753, 32406909]; AS3MT [PMID 28537708, 32406909]; ATP7A [PMID 25108166, 29058724]; BICD1 [PMID 31846791, 33159583]; BMP15 [PMID 19838210, 22366471]; BMP2 [PMID 19838210, 23313114]; CAT [PMID 7491977, 9825118, 11297530, 11641398, 18930813, 19231354 and 9 more]; CDH13 [PMID 30476760, 33159583]; CGA [PMID 19501113, 19838210, 20378682, 22451503]; CGB3 [PMID 8263139, 18191855, 19368227, 19838210, 20130263, 22429990 and 2 more]; CGB5 [PMID 8263139, 18191855, 19368227, 19838210, 20130263, 22429990 and 2 more]; CGB8 [PMID 8263139, 18191855, 19368227, 19838210, 20130263, 22429990 and 2 more]; COMT [PMID 15288375, 19838210]; CSF2 [PMID 25108166, 37871686].
NOTCH1 has its state changed by CTSL [PMID 23968587, 32406909]; CYP19A1 [PMID 9435150, 16024248, 16030167, 16054388, 16569475, 19838210 and 4 more]; CYP1A1 [PMID 19838210, 25061110, 25108166, 29627601, 29681089, 31374317 and 1 more]; CYP1A2 [PMID 25061110, 25108166, 29681089, 32234357, 33159583]; CYP2B6 [PMID 29681089, 33159583]; CYP2C19 [PMID 9714305, 19838210, 29681089, 33159583]; CYP2C9 [PMID 25061110, 25108166, 32234357]; CYP2D6 [PMID 25061110, 25108166, 29681089, 33159583]; CYP2E1 [PMID 25061110, 25108166]; CYP3A4 [PMID 25061110, 25108166]; CYP4A11 [PMID 25061110, 25108166]; DCXR [PMID 25108166, 28595002]; ESR1 [PMID 16061840, 19838210, 27273787, 32234357]; ESRRA [PMID 19838210, 20351196]; FGF8 [PMID 19838210]; FGF9 [PMID 19838210, 22798350]; FSHB [PMID 8263139, 17028438, 18535249, 19081562, 19501113, 19838210 and 12 more]; GCLC [PMID 18556457, 25118938]; GDF9 [PMID 19838210, 22366471]; GEMIN4 [PMID 33159583]; GPX1 [PMID 8824885, 25108166]; GRB14 [PMID 27281273, 33159583]; GSTO1 [PMID 16930657, 32406909]; GSTP1 [PMID 22228263, 24117884, 30477822, 33159583]; HIF1A [PMID 25108166].
NOTCH1 has its state changed by HSD17B1 [PMID 16054388, 18855374, 19838210]; HSD17B12 [PMID 16166196, 17280614, 17641292, 19838210]; HSD17B2 [PMID 16054388, 19838210]; HSD17B4 [PMID 16054388, 19838210]; HSD17B7 [PMID 16054388, 19838210]; HTN3 [PMID 18975018, 25108166]; IAPP [PMID 23793354, 25108166]; IFNG [PMID 24518246, 25108166]; IGF1 [PMID 17656051, 19081562, 19838210, 21239528, 21315524, 22798350 and 4 more]; IGF2 [PMID 19838210, 24055520]; IL13 [PMID 24518246, 25108166]; IL1B [PMID 10802230, 25108166]; IL1F10 [PMID 31846791, 33159583]; IL1RN [PMID 31846791, 33159583]; IL6 [PMID 25133672, 26911440, 33159583]; INS [PMID 22031853, 25108166]; JAG1 [PMID 25118938]; JAG2 [PMID 25118938]; KCNQ1 [PMID 27281273, 33159583]; LHB [PMID 8263139, 19394185, 19838210, 23433069]; MED25 [PMID 27273787, 32234357]; MIR149 [PMID 33159583, 34331613]; NAMPT [PMID 19838210, 23315983]; NAT2 [PMID 29681089, 33159583]; NQO1 [PMID 9343371, 15044633, 25108166].
NOTCH1 has its state changed by PNP [PMID 12928150, 19248796, 32406909]; POR [PMID 20561902, 21215309, 25061110, 25108166, 27558805, 29058724]; PRDX1 [PMID 25108166]; PRKAA2 [PMID 29753072, 33159583]; PRKCD [PMID 25108166, 25523949]; PRL [PMID 2943108, 12650681, 19838210]; PRNP [PMID 17112476, 25108166]; PSEN1 [PMID 9620803, 10206645, 10879540, 10882062, 11408475, 12209127 and 9 more]; PTPRD [PMID 27281273, 33159583]; SIRT6 [PMID 25108166, 36356655]; SLC22A1 [PMID 21498710, 24947867, 25108166]; SLC39A8 [PMID 18556457, 25118938]; SLC45A4 [PMID 25108166, 29058724]; SLCO1A2 [PMID 21498710, 24947867, 25108166]; SLCO1B1 [PMID 16479312, 21498710, 24947867, 25108166, 29681089, 32406909 and 1 more]; SLCO1B3 [PMID 21498710, 24947867, 25108166, 29681089, 33159583]; SLCO2A1 [PMID 21498710, 24947867, 25108166]; SLCO2B1 [PMID 21498710, 24947867, 25108166]; SLCO5A1 [PMID 21498710, 24947867, 25108166]; SNCA [PMID 25108166]; SOD1 [PMID 8824885, 25108166]; SOD2 [PMID 10464329, 11297530, 12538496, 16162655, 16910777, 18930813 and 7 more]; SP1 [PMID 18556457, 25118938]; SULT1E1 [PMID 19838210]; TAB2 [PMID 33159583].
NOTCH1 has its state changed by TGFB1 [PMID 18635743, 19838210]; TNF [PMID 7534305, 9374527, 10802230, 12723939, 16030167, 19608869 and 3 more]; TRPV1 [PMID 26599707, 33159583]; UBE2E2 [PMID 27281273, 33159583]; VEGFA [PMID 25108166, 31162603]; VPS26A [PMID 27281273, 33159583]; XPC [PMID 26655675, 33159583].
NOTCH1 is affected by (+)-catechin [PMID 15465739]; 1,1,1-Trichloro-2-(o-chlorophenyl)-2-(p-chlorophenyl)ethane [PMID 18791200]; 17beta-estradiol [PMID 19838210, 30165855, 31614463]; 2,3,7,8-tetrachlorodibenzodioxine [PMID 10886394, 15328365, 15800033, 16611356, 16960034, 17586704 and 9 more]; 4,4'-sulfonyldiphenol [PMID 31601247]; 5-aza-2'-deoxycytidine [PMID 17185465]; 5-fluorouracil [PMID 29917191]; 6-propyl-2-thiouracil [PMID 36942326]; Arsenic Trioxide [PMID 22949821, 22978106, 23497375, 23542114, 23832679, 24801890 and 5 more]; CH-223191 [PMID 29704546]; Cyclopamine [PMID 21498710]; DDT [PMID 18791200]; FR900359 [PMID 37730182]; Glyphosate [PMID 31295307, 35485992]; LY294002 [PMID 25118938]; Licochalcone B [PMID 33647349]; Mitotane [PMID 18791200]; N-benzyloxycarbonyl-L-leucyl-L-leucyl-L-leucinal [PMID 24497960, 24801890, 31597699, 31866380]; N-methyl-4-phenylpyridinium [PMID 29611404]; Resveratrol [PMID 17868649, 21743969, 23594881, 25061499, 25896424]; SB 203580 [PMID 18791200]; Triptolide [PMID 30394310]; U0126 [PMID 18791200, 23566955]; aconitine [PMID 32234357]; aflatoxin B1 [PMID 28965971].
NOTCH1 is affected by all-trans-retinoic acid [PMID 21934132, 22906706, 23284745, 28130038, 33167477]; aristolochic acid A [PMID 33212167]; arsenite(3-) [PMID 18633435, 22011395, 32406909]; aspartame [PMID 33992720]; azoxystrobin [PMID 33512557]; baicalein [PMID 19160421]; baicalin [PMID 19160421]; benzene [PMID 24993241]; bisphenol A [PMID 21932408, 26363213, 31601247, 32145629, 35278557]; cadmium atom [PMID 36602393]; cadmium dichloride [PMID 25118938]; chloroquine [PMID 29917191]; cisplatin [PMID 27594783]; cobalt dichloride [PMID 22941251]; cordycepin [PMID 35774120]; curcumin [PMID 17927689, 18640131]; diallyl trisulfide [PMID 23430952]; dicrotophos [PMID 28302478]; diethyl maleate [PMID 33545341]; doxorubicin [PMID 31597699]; enzalutamide [PMID 30940724]; ethyl methanesulfonate [PMID 23649840]; eugenol [PMID 31926151]; formaldehyde [PMID 23649840]; fulvestrant [PMID 31601247].
NOTCH1 is affected by gemcitabine [PMID 20940707]; glycyrrhizinic acid [PMID 35844403]; hydrogen peroxide [PMID 25108166]; hydroxyurea [PMID 31597699]; isoflavones [PMID 18640131]; lipopolysaccharide [PMID 18449946, 35385713]; lithium chloride [PMID 23527032]; mebendazole [PMID 32277947]; methyl methanesulfonate [PMID 23649840]; mono(2-ethylhexyl) phthalate [PMID 36988346, 38042133]; monocrotaline [PMID 36942326]; nickel dichloride [PMID 26962057]; niclosamide [PMID 19160421]; nocodazole [PMID 31597699]; ochratoxin A [PMID 29098329]; omacetaxine mepesuccinate [PMID 31307525]; oxaliplatin [PMID 19147571]; oxidopamine [PMID 31778666]; ozone [PMID 35430440]; paracetamol [PMID 22230336, 29067470, 33387578]; paraquat [PMID 24053911]; phenethyl isothiocyanate [PMID 22039516]; picropodophyllotoxin [PMID 25118938]; poly(ethylene) [PMID 23203475]; potassium chromate [PMID 22714537].
NOTCH1 is affected by propranolol [PMID 30130526]; quercetin [PMID 20032413, 21498710, 25108166]; rotenone [PMID 33512557]; sodium arsenite [PMID 17879257, 20056578, 23566955]; sodium dichromate [PMID 28624442]; sulfonamide [PMID 19147571]; sulforaphane [PMID 20940707]; sunitinib [PMID 31533062]; temozolomide [PMID 31758290]; testosterone [PMID 19693291, 33359661]; thymoquinone [PMID 35774120]; titanium dioxide [PMID 34973136]; toluene [PMID 33438815]; trichostatin A [PMID 17185465]; triphenyltin analog [PMID 12788061]; triptonide [PMID 31866380]; tyrphostin AG 1478 [PMID 18633435, 25118938]; urethane [PMID 28818685]; valproic acid [PMID 23179753, 23527032, 29154799, 34779009]; xylene [PMID 33438815]; zearalenone [PMID 28965971].
NOTCH1 is in a complex with CCND1; G3BP1; HCN4; KDM5A.